The Glycan Synthase, Fks1 (Fks1) Family (TC 9.B.119)
====================================================

Transporter Classification Database family. Class 9: Incompletely Characterized Transport Systems; subclass 9.B: Putative transport proteins. 6 transport systems.

9.B.119.1.1  1,3-β-glucan synthase component, Fks1 of 1876 aas and about 11 TMSs in a 6 + 5 + 5 TMS arrangement. 1,3-beta-glucan serves as the primary component of the fungal cell wall; the synthase is located in the plasma membrane where it is a molecular target for antifungal drugs such as echinocandins and the triterpenoid ibrexafungerp. Zhao et al. 2023 presented the cryo-EM structure of Fks1 at 2.47 Å resolution. The structure revealed a central catalytic region adopting a cellulose synthase fold with a cytosolic conserved GT-A-type glycosyltransferase domain and a closed transmembrane channel responsible for glucan export. Two extracellular disulfide bonds are crucial for Fks1 enzymatic activity.
Example: Fks1 of Saccharomyces cerevisiae (P38631) [Yeast]
Protein: FKS1 (P38631) - 1,3-beta-glucan synthase component FKS1 - Saccharomyces cerevisiae (strain ATCC 204508 / S288c) (Baker's yeast) - 16 TMS - Mitochondrion
PMIDs: 7530227, 7528927, 7649185, 7828729, 7592316, 7542741, 14693557, 9169871, 7510323, 7565718, 8662910, 8602515, 11856368, 12399379, 12185837, 14557538, 14576278, 15166135, 16823961, 18407956
Pfam: PF02364

9.B.119.1.2  Putative 1,3-β-D-glucan synthase
Example: Kks1 homologue of Arabidopsis thaliana (Q3B724) [Plants]
Protein: CALS5 (Q3B724) - Callose synthase 5 - Arabidopsis thaliana (Mouse-ear cress) - 15 TMS - Cell membrane / Multi-pass membrane protein
PMIDs: 16212660, 10617197, 11283334, 15842618, 16021399
Pfam: PF04652, PF02364

9.B.119.1.3  Callose synthase, CalS
Example: CalS of Arabidopsis thaliana (Q9LUD7) [Plants]
Protein: CALS8 (Q9LUD7) - Putative callose synthase 8 - Arabidopsis thaliana (Mouse-ear cress) - 14 TMS - Cell membrane / Multi-pass membrane protein
PMIDs: 10819329, 11283334, 16021399
Pfam: PF02364

9.B.119.1.4  Glycosoyl transferase
Example: Glycosyl transferase of Chlamydomonas reinhardtii (A8JK32) [Algae]
Protein: A8JK32 - Glycosyl transferase - Chlamydomonas reinhardtii - 3 TMS
PMIDs: 17932292
Pfam: PF02364

9.B.119.1.5  Putative glucan synthase
Example: Putative glucan synthase of Arabidopsis thaliana (Q8LPI6) [Plants]
Protein: Q8LPI6 - Putative glucan synthase - Arabidopsis thaliana (Mouse-ear cress) - 10 TMS
Pfam: PF02364

9.B.119.1.6  1,3-beta-D-glucan synthase, GFGLS2, of 1713 aas and 10 TMSs in a 4 (residues 390 - 510) + 4 (residues 560 - 700) + 4 (residues 1190 - 1360) + 4 (residues 1440 - 1570) + 1 (resdue 1630) + 1 (residue 1690). The biochemical, 3D structural characterization and potential catalytic mechanism of this membrane-bound beta-1, 3-glucan synthase, GFGLS2 from cultured mycelia of G. frondosa was investigated and provides a reasonably full picture of beta-1, 3-glucan synthesis in fungi (Yang et al. 2023).
Example: GFGLS2 of Grifola frondosa
Substrates: UDP-D-glucose, (1->3)-beta-D-glucan
Protein: QIR82081.1 - 1,3-beta-D-glucan synthase - Grifola frondosa - 18 TMS